MTF1 (metal regulatory transcription factor 1)
Homo sapiens, TRRUST v2

Content: regulatory links found by sentence-based text mining and checked by hand

Activated targets (4):
- GCLC (glutamate-cysteine ligase catalytic subunit): PMID 15378601
- MCAT (malonyl-CoA-acyl carrier protein transacylase): PMID 15378601
- PRNP (prion protein (Kanno blood group)): PMID 18990686
- SOD1 (superoxide dismutase 1): PMID 15378601

Targets, direction not stated (3):
- ACO1 (aconitase 1): PMID 16886906
- PGF (placental growth factor): PMID 19956853
- SNCB (synuclein beta): PMID 21386983
